pafah1b1a (ZFIN:ZDB-GENE-040116-2)
Organism: Danio rerio
Type: Gene Ontology causal activity model

Annotated activities:
- pafah1b1a acts causally upstream of or within brain morphogenesis [mutant phenotype: PMID 19657569]
Other statements:
- pafah1b1a (located in cytoplasm) [direct assay: PMID 19657569]